Jol2012_YeastMetabolism_EFManalysis (BioModels MODEL1201230000): genome-scale metabolic model of Saccharomyces cerevisiae
Publication: PMID 22416224

The model has 230 reactions, 218 metabolites and 0 genes. Metabolites by compartment: cytoplasm 150, mitochondrion 55, extracellular 13.

Subsystems (reactions, genes):
- Reactions with no subsystem: 172, 0
- Transport reactions: 45, 0
- Exchange and demand reactions: 13, 0

Biomass reaction biomass: 1.1348 13BDglcn + 0.4588 ala-L + 0.046 amp + 0.1607 arg-L + 0.1017 asn-L + 0.2975 asp-L + 59.276 atp + 0.0447 cmp + 0.0066 cys-L + 0.0036 damp + 0.0024 dcmp + 0.0024 dgmp + 0.0036 dtmp + 0.0007 ergst + 0.1054 gln-L + 0.3018 glu-L + 0.2904 gly + 0.046 gmp + 59.276 h2o + 0.0663 his-L + 0.1927 ile-L + 0.2964 leu-L + 0.2862 lys-L + 0.8079 mannan + 0.0507 met-L + 6e-06 pa_SC + 6e-05 pc_SC + 4.5e-05 pe_SC + 0.1339 phe-L + 0.1647 pro-L + 1.7e-05 ps_SC + 5.3e-05 ptd1ino_SC + 0.1854 ser-L + 0.02 so4 + 0.1914 thr-L + 6.6e-05 triglyc_SC + 0.0284 trp-L + 0.102 tyr-L + 0.0599 ump + 0.2646 val-L + 0.0015 zymst <=> 59.276 adp + 58.7162 h + 59.305 pi